Schizophrenia, Catatonic
Organism: Homo sapiens
Source: DisGeNet, disease

Members (4):
CELSR1, GJD2, MLC1, SLC30A4